MNXR175964: RXN-11206.c

Reaction: deguelin = (6aS,12aS)-9-hydroxy-2,3-dimethoxy-8-(3-methylbut-2-enyl)-6a,12a-dihydro-6H-[1]benzopyrano[3,4-b][1]benzopyran-12-one
Not balanced or not checked.
Compounds:
- deguelin (MNXM11311; chebi:4357), C23H22O6, charge 0, SMILES COC1=CC2=C(C=C1OC)[C@@H]1C(=O)C3=C(O[C@@H]1CO2)C1=C(C=C3)OC(C)(C)C=C1
- (6aS,12aS)-9-hydroxy-2,3-dimethoxy-8-(3-methylbut-2-enyl)-6a,12a-dihydro-6H-[1]benzopyrano[3,4-b][1]benzopyran-12-one (MNXM6424; chebi:92599), C23H24O6, charge 0, SMILES COC1=C(OC)C=C2C(=C1)OC[C@H]1OC3=C(C=CC(O)=C3CC=C(C)C)C(=O)[C@@H]21

The same reaction in each source database:
- ModelSEED rxn21494 (RXN-11206.c): rot-2'-enonate = 2 H+ + Deguelin
